Overlay of gene expression on the p53 signaling pathway
Toxicogenomics profiling of bone marrow from rats treated with topotecan in combination with oxaliplatin: a mechanistic strategy to inform combination toxicity. Myrtle Davis, et al. Front Genet. 2015;6:14. PMC4325931, Figure 6

Overlay of gene expression on the p53 signaling pathway. The rat p53 signaling pathway is overlaid with the average of the log base 2 ratio values from the replicate samples. Red denotes induction, green repression and yellow no change. Gray indicates that the gene was not mapped. The legend illustrates the segmentation of the genes according to the data from a given treatment.

Candidate Homo sapiens genes, from OCR of the figure and alias matching: MDM2, TP53, BAX, SFN, CDK4, FAS, PIGS, PERP, BID, APAF1
